# Azidopine
KEGG compound C11282

## Properties
* Formula: C27H26F3N5O5
* Exact mass: 557.1886
* Mol weight: 557.521

## Cross-references
* CAS: 90523-31-2
* PubChem: 13459
* ChEBI: 2952
* NIKKAJI: J393.489F
